MNXR185756: reaction in the MetaNetX namespace

Reaction: 2 H(+) (MNXM1) + 2 Reduced-ferredoxins (MNXM681091) + a 1-[(9Z,12Z)-octadecdienoyl]-2-acyl-glycerolipid (MNXM729057) + O2 (MNXM735438) = 2 Oxidized-ferredoxins (MNXM588581) + a 1-[(6Z,9Z,12Z)-octadectrienoyl]-2-acyl-glycerolipid (MNXM729155) + 2 H2O (WATER)
Mass and charge balanced.
Compounds:
- H(+) (MNXM1; mnx:PROTON), H, charge 1, SMILES [H+]
- Reduced-ferredoxins (MNXM681091; seedM:cpd28082), Fe2S2*8, charge 5, SMILES [*][*][Fe+2]1([*][*])S[Fe+3]([*][*])([*][*])S1
- a 1-[(9Z,12Z)-octadecdienoyl]-2-acyl-glycerolipid (MNXM729057; chebi:87010), C22H36O5*2, charge 0, SMILES [*]OC[C@@H](COC(=O)CCCCCCC/C=C\C/C=C\CCCCC)OC([*])=O
- O2 (MNXM735438; chebi:15379), O2, charge 0, SMILES O=O
- Oxidized-ferredoxins (MNXM588581; seedM:cpd27757), Fe2S2*8, charge 6, SMILES [*][*][Fe+3]1([*][*])S[Fe+3]([*][*])([*][*])S1
- a 1-[(6Z,9Z,12Z)-octadectrienoyl]-2-acyl-glycerolipid (MNXM729155; chebi:87017), C22H34O5*2, charge 0, SMILES [*]OC[C@@H](COC(=O)CCCC/C=C\C/C=C\C/C=C\CCCCC)OC([*])=O
- H2O (WATER; mnx:WATER), H2O, charge 0, SMILES [H]O[H]

The same reaction in each source database:
- ModelSEED rxn44488: O2 + 2 H+ + 2 Reduced-ferredoxins + 1-Linoleoyl-2-acyl-glycerolipids = 2 H2O + 2 Oxidized-ferredoxins + 1-gamma-linolenoyl-2-acyl-glycerolipids
